Relations of Homo sapiens S(8)-(2-methylbutanoyl)dihydrolipoamide in Recon X, through Pathway Commons
These relations were computed from reaction records, so a cited paper may support only one of the underlying steps.

S(8)-(2-methylbutanoyl)dihydrolipoamide is produced from 3-methyl-2-oxovalerate [PMID 11839747, 12387880, 15576032]; lipoamide [PMID 11839747, 12387880, 15576032].
S(8)-(2-methylbutanoyl)dihydrolipoamide is used to produce 2-methylbutanoyl-CoA(4-) [PMID 1943690]; dihydrolipoamide [PMID 1943690].
S(8)-(2-methylbutanoyl)dihydrolipoamide reacts with coenzyme A(4-) [PMID 1943690].